multiple organisms: enzymatic reactions outside pathways, EC 1.12

Source: MetaCyc

Reactions:
- a menaquinone + 2 H+ + H2 [out] <=> a menaquinol + 2 H+ [out] (EC 1.12.5.1; RXN0-5256)
   enzyme: hydrogen:menaquinone oxidoreductase [Escherichia coli], encoded by hybA (b2996) + hybB (b2995) + hybO (b2997) + hybC (b2994); cofactors: a [FeS] iron-sulfur cluster, a nickel-containing cofactor; inhibited by N-bromosuccinimide, Co2+, Cu2+
   enzyme: hydrogen:menaquinone oxidoreductase [Escherichia coli], encoded by hyaC (b0974) + hyaB (b0973) + hyaA (b0972); cofactors: a [4Fe-3S] iron-sulfur cluster, a [3Fe-4S] iron-sulfur cluster, a nickel-containing cofactor, protoheme; inhibited by azide, N-bromosuccinimide, carbon monoxide; located in inner membrane (sensu Gram-negative Bacteria)
- H2 + NAD(P)+ <=> H+ + NAD(P)H (EC 1.12.1.5; RXN-13947)
   enzyme: hydrogen dehydrogenase [NAD(P)+] [Pyrococcus furiosus], encoded by shyD (PF1331) + shyA (PF1332); cofactors: a [4Fe-4S] iron-sulfur cluster
- 2 H2 + oxygen => 2 H2O (EC 1.12.98.-; RXN-16420)
   enzyme: hydrogen:oxygen oxidoreductase [Escherichia coli], encoded by hyaC (b0974) + hyaB (b0973) + hyaA (b0972); located in inner membrane (sensu Gram-negative Bacteria)
